Wnt/Beta-catenin signing pathway
Wnt signaling polarizes C. elegans asymmetric cell divisions during development. Arielle Koonyee Lam, et al. Results Probl Cell Differ. 2017;61:83-114. PMC6057142, F1

The Wnt/β-catenin signing pathway. (A) Canonical Wnt signaling in mammalian systems activates TCF target gene expression by stabilizing β-catenin. (B) Simplified representation of the branched WβA pathway in C. elegans with two outputs: elevated β-catenin levels and decreased nuclear TCF.

Possible Homo sapiens genes, matched automatically to the figure's text: LRP6, GSK3B, APC, CTNNB1
